# ganglioside GalNAc-GD1a

SwissLipids class SLM:000782014.
Synonyms: N-acetyl-beta-D-galactosaminyl-(1->4)-[alpha-N-acetylneuraminosyl-(2->3)]-beta-D-galactosyl-(1->3)-N-acetyl-beta-D-galactosaminyl-(1->4)-[alpha-N-acetylneuraminosyl-(2->3)]-beta-D-galactosyl-(1->4)-beta-D-glucosyl-(1<->1')-ceramide
Parent class: Ganglioside
Formula: C60H95N5O44R2
SMILES: [C@@]1(O[C@H]2[C@H]([C@H](O[C@H]([C@@H]2O)O[C@@H]3[C@H](O[C@@H](OC[C@@H]([C@@H](*)O)NC(=O)*)[C@@H]([C@H]3O)O)CO)CO)O[C@H]4[C@@H]([C@H]([C@@H](O)[C@H](O4)CO)O[C@@H]5O[C@@H]([C@@H]([C@@H]([C@H]5O)O[C@]6(O[C@]([C@@H]([C@H](C6)O)NC(C)=O)([C@@H]([C@@H](CO)O)O)[H])C([O-])=O)O[C@H]7[C@@H]([C@H]([C@@H](O)[C@H](O7)CO)O)NC(C)=O)CO)NC(C)=O)(O[C@]([C@H](NC(=O)C)[C@H](C1)O)([C@@H]([C@H](O)CO)O)[H])C([O-])=O
ChEBI: CHEBI:82945
Subclasses: Ganglioside GalNAc-GD1a(d18:1(4E)); Ganglioside GalNAc-GD1a(d18:0); Ganglioside GalNAc-GD1a(t18:0); Ganglioside GalNAc-GD1a(d20:0); Ganglioside GalNAc-GD1a(d20:1(4E))